Candidate Mus musculus genes, from OCR of the figure and alias matching: sch, gs, Gs, pc, Bdnf

Caption: Model of dopamine D1–D2 receptor heteromer signaling pathway. Activation of the D1–D2 receptor heteromer leads to intracellular calcium mobilization from IP3 receptor-sensitive stores through a cascade of events involving rapid translocation of Gq to plasma membrane and activation of PLC. Calcium mobilization triggers the activation of CaMKIIα in the cytosol and the nuclear compartment, either by a translocation of activated CaMKIIα (pCaMKIIα) or the activation of a nuclear isoform of CaMKIIα. In the nucleus, pCaMKIIα triggers gene expression and protein synthesis, especially an enhanced BDNF expression. Through its trophic effects, BDNF would trigger the growth, maturation, and differentiation of striatal neurons.
Paper: Calcium signaling cascade links dopamine D1–D2 receptor heteromer to striatal BDNF production and neuronal growth. Ahmed Hasbi, et al. Proc Natl Acad Sci U S A. 2009 Dec 15;106(50):21377-21382. PMC2795506, F5
Pathway figure: Dopamine D1–D2 receptor heteromer signaling pathway
